methylphosphonate degradation I

Organisms with evidence: Escherichia coli K-12 substr. MG1655
Source: MetaCyc

Reactions in order:
1. methylphosphonate + ATP => α-D-ribose-1-methylphosphonate-5-triphosphate + adenine (EC 2.7.8.37; RXN0-6732)
   enzyme: α-D-ribose 1-methylphosphonate 5-triphosphate synthase [Escherichia coli], encoded by phnL (b4096) + phnH (b4100) + phnG (b4101) + phnI (b4099); located in inner membrane (sensu Gram-negative Bacteria), cytosol
2. α-D-ribose-1-methylphosphonate-5-triphosphate + H2O => α-D-ribose-1-methylphosphonate 5-phosphate + diphosphate + H+ (EC 3.6.1.63; RXN0-6733)
   enzyme: α-D-ribose-1-methylphosphonate-5-triphosphate diphosphatase [Escherichia coli], encoded by phnM (b4095); located in cytosol
3. S-adenosyl-L-methionine + α-D-ribose-1-methylphosphonate 5-phosphate + a reduced unknown electron carrier => 5-phospho-α-D-ribose 1,2-cyclic phosphate + methane + 5'-deoxyadenosine + L-methionine + H+ + an oxidized unknown electron carrier (EC 4.7.1.1; RXN0-6734)
   enzyme: carbon-phosphorous lyase [Escherichia coli], encoded by phnJ (b4098); cofactors: a [4Fe-4S] iron-sulfur cluster; activated by dithionite; located in cytosol
4. 5-phospho-α-D-ribose 1,2-cyclic phosphate + H2O => H+ + α-D-ribose 1,5-bisphosphate (EC 3.1.4.55; RXN0-6710)
   enzyme: 5-phospho-α-D-ribosyl 1,2-cyclic phosphate phosphodiesterase [Escherichia coli], encoded by phnP (b4092); cofactors: Mn2+; located in cytosol
   enzyme: phosphoribosyl 1,2-cyclic phosphate phosphodiesterase [Sinorhizobium meliloti], encoded by duf1045 (Q92UG1)

Genes (8): phnL, phnH, phnG, phnI, phnM, phnJ, phnP, duf1045

Identifier: PWY0-1533
Synonyms: carbon-phosphorus lyase pathway
Pathway class: Methylphosphonate Degradation
Expected taxonomic range: Bacteria
References: PMID 16245012, 22089136, 1840580, 19366688, 7765831

Summary:
Organophosphonates are organic compounds containing C-PO(OH)2 or C-PO(OR)2 groups (where R can be either an alkyl or an aryl group). Phosphonates are quite common among different organisms, including both prokaryotes and eukaryotes. They occur primarily as components of phosphonolipids ( (2-aminoethyl)phosphonate is a common phosphonate constituent of phospholipids, analogous to O-phosphoethanolamine). In addition, phosphonates are constituents of polysaccharides, glycoproteins, glycolipids, and several antibiotics.

Many bacterial species can utilize organophosphonates as the sole source of phosphorous [PMID 16245012]. Breaking the C-P bond, which is much more stable than the C-O-P phosphoester bonds of phosphates, requires special enzymes [PMID 7765831].

The utilization of methylphosphonate, the most common organophosphonate, has been studied in detail. The pathway begins with a nucleophilic attack of methylphosphonate on the anomeric carbon of ATP to form adenine and α-D-ribose-1-methylphosphonate-5-triphosphate, a reaction catalyzed by EC 2.7.8.37, α-D-ribose 1-methylphosphonate 5-triphosphate synthase, an enzyme complex composed of four polypeptides encoded by the phnG, phnH, phnI and phnL genes.

The pathway continues by phosphohydrolysis of pyrophosphate (catalyzed by EC 3.6.1.63, α-D-ribose 1-methylphosphonate 5-triphosphate diphosphatase) to form α-D-ribose-1-methylphosphonate 5-phosphate, the substrate of the enzyme that actually cleaves the C-P bond. The cleavage, performed by EC 4.7.1.1, α-D-ribose 1-methylphosphonate 5-phosphate C-P-lyase in a SAM-requiring radical-based reaction, produces 5-phospho-α-D-ribose 1,2-cyclic phosphate and methane [PMID 22089136].

In the majority of organophosphonate-degrading bacteria the cyclic phosphate is cleaved by EC 3.1.4.55, phosphoribosyl 1,2-cyclic phosphate phosphodiesterase to form α-D-ribose 1,5-bisphosphate [PMID 19366688]. In a small number of organisms a different enzyme produced D-ribofuranose 5-phosphate (see methylphosphonate degradation II).
